MNXR117771: reaction in the MetaNetX namespace

Reaction: 4-(L-alanin-3-yl)-2-hydroxy-cis,cis-muconate 6-semialdehyde + NAD(P) = NAD(P)H + Stizolobate
Not balanced or not checked.

The same reaction in each source database:
- MetaCyc RXN-12858: 4,5-seco-dopa + NAD(P)+ => stizolobate + NAD(P)H + H+
